Recon 2: Alanine and aspartate metabolism
Organism: Homo sapiens
16 reactions and 15 genes.

1. alanine-glyoxylate transaminase (irreversible), mitochondrial, EC 2.6.1.44
   L-alanine + glyoxylate => pyruvate + Glycine  (mitochondrion)
   Genes: (AGXT2) or (ETNPPL)
   Evidence: PMID 15240345, 9038835, 9783918

2. alanine-glyoxylate transaminase (irreversible), (peroxisomal), EC 2.6.1.44
   L-alanine + glyoxylate => Glycine + pyruvate  (peroxisome)
   Genes: AGXT
   Evidence: PMID 1703535, 9038835, 9783918

3. L-asparaginase (mitochondrial), EC 3.5.1.1
   H2O + L-asparagine => L-aspartate(1-) + Ammonium  (mitochondrion)
   Genes: ASRGL1
   Evidence: PMID 11984834

4. aspartate N-acetyltransferase, mitochondrial, EC 2.3.1.17
   L-aspartate(1-) + Acetyl-CoA => H+ + CoA + N-acetyl-L-aspartate(2-)  (mitochondrion)
   Evidence: PMID 11279290

5. aspartate transaminase, EC 2.6.1.1
   2-Oxoglutarate + L-aspartate(1-) <=> L-glutamate(1-) + Oxaloacetate  (mitochondrion)
   Genes: GOT2
   Evidence: PMID 6930651

6. D-aspartate oxidase, peroxisomal, EC 1.4.3.1
   O2 + H2O + D-aspartate(1-) => Hydrogen peroxide + Ammonium + Oxaloacetate  (peroxisome)
   Genes: (DDO) or (DDO)
   Evidence: PMID 12209855, 9820813

7. N-Acetyl-L-aspartate amidohydrolase, EC 3.5.1.15
   H2O + N-acetyl-L-aspartate(2-) => L-aspartate(1-) + acetate  (cytosol)
   Genes: (ASPA) or (ACY3)
   Evidence: PMID 8252036

8. RE2642, EC 3.5.1.14
   H2O + N-acetyl-L-alanine <=> acetate + L-alanine  (cytosol)
   Evidence: PMID 9518469

9. alanine racemase, EC 5.1.1.1
   L-alanine <=> D-alanine  (cytosol)
   Genes: PLPBP

10. RE1473, EC 2.3.2.2
   L-alanine + Reduced glutathione <=> L-cysteinylglycine + gama-L-glutamyl-L-alanine  (cytosol)
   Evidence: PMID 7892271

11. argininosuccinate synthase, EC 6.3.4.5
   ATP + L-aspartate(1-) + L-citrulline => H+ + AMP + Diphosphate + N(omega)-(L-Arginino)succinate  (cytosol)
   Genes: (ASS1) or (ASS1)

12. argininosuccinate lyase, EC 4.3.2.1
   N(omega)-(L-Arginino)succinate <=> Fumarate + L-argininium(1+)  (cytosol)
   Genes: ASL
   Evidence: PMID 11747432, 12408190, 3463959

13. asparagine synthase (glutamine-hydrolysing), EC 6.3.5.4
   H2O + ATP + L-aspartate(1-) + L-glutamine => H+ + L-glutamate(1-) + AMP + Diphosphate + L-asparagine  (cytosol)
   Genes: (ASNS) or (ASNS) or (ASNS)
   Evidence: PMID 2564390, 2886907

14. L-Asparagine amidohydrolase Alanine and aspartate metabolism / Cyanoamino acid metabolism / Nitrogen metabolism EC:3.5.1.1 EC:3.5.1.38
   H2O + L-asparagine => Ammonium + L-aspartate(1-)  (cytosol)
   Genes: ASPG
   Evidence: PMID 4311065, 4894450

15. aspartate transaminase, EC 2.6.1.1
   2-Oxoglutarate + L-aspartate(1-) <=> L-glutamate(1-) + Oxaloacetate  (cytosol)
   Genes: GOT1
   Evidence: PMID 2225456, 6930651

16. RE2031, EC 2.3.1.1
   Acetyl-CoA + L-alanine <=> H+ + CoA + N-acetyl-L-alanine  (mitochondrion)
   Genes: NAGS
   Evidence: PMID 12459178, 12594532

Genes: AGXT2, ETNPPL, AGXT, PLPBP, ASL, ASS1, ASRGL1, ASNS, GOT1, GOT2, DDO, ASPA, ACY3, ASPG, NAGS